EC 2.7.1.207: protein-N(pi)-phosphohistidine--lactose phosphotransferase

Reaction catalysed:
- lactose(out) + N(pros)-phospho-L-histidyl-[protein] = lactose 6-phosphate(in) + L-histidyl-[protein]
Other names: lactose PTS permease
Comments:
- This enzyme is a component (known as enzyme II) of a phosphoenolpyruvate (PEP)-dependent, sugar transporting phosphotransferase system (PTS).
- The system, which is found only in prokaryotes, simultaneously transports its substrate from the periplasm or extracellular space into the cytoplasm and phosphorylates it.
- The phosphate donor, which is shared among the different systems, is a phospho-carrier protein of low molecular mass that has been phosphorylated by EC 2.7.3.9.
- Enzyme II, on the other hand, is specific for a particular substrate, although in some cases alternative substrates can be transported with lower efficiency.
- The reaction involves a successive transfer of the phosphate group to several amino acids within the enzyme before the final transfer to the substrate.
- Formerly EC 2.7.1.69.
Class: Transferases (EC 2.-.-.-) > Transferring phosphorus-containing groups (EC 2.7.-.-) > Phosphotransferases with an alcohol group as acceptor (EC 2.7.1.-)
Rhea reactions: lactose(out) + N(pros)-phospho-L-histidyl-[protein] = lactose 6-phosphate(in) + L-histidyl-[protein] (RHEA:42400)

Swiss-Prot proteins (13 in 13 organisms):
- Lacticaseibacillus casei (Lactobacillus casei): lacE (P24400)
- Lactococcus lactis subsp. lactis (Streptococcus lactis): lacE (P23531)
- Staphylococcus aureus: lacE (P11162)
- Staphylococcus aureus (strain COL): lacE (Q5HE15)
- Staphylococcus aureus (strain MRSA252): lacE (Q6GEN9)
- Staphylococcus aureus (strain MSSA476): lacE (Q6G7C4)
- Staphylococcus aureus (strain MW2): lacE (Q7A092)
- Staphylococcus aureus (strain Mu50 / ATCC 700699): lacE (Q931G6)
- Staphylococcus aureus (strain N315): lacE (Q99S77)
- Staphylococcus epidermidis (strain ATCC 12228 / FDA PCI 1200): lacE (Q8CNF7)
- Staphylococcus epidermidis (strain ATCC 35984 / DSM 28319 / BCRC 17069 / CCUG 31568 / BM 3577 / RP62A): lacE (Q5HM40)
- Staphylococcus haemolyticus (strain JCSC1435): lacE (Q4L869)
- Streptococcus mutans serotype c (strain ATCC 700610 / UA159): lacE (P50976)
